Kinetic measurements of one enzymatic reaction
Homo sapiens: With NADH or NADPH as one donor, and incorporation of one atom of oxygen (EC 1.14.13), CYP26A1 (O43174). Source: Expression and functional characterization of cytochrome P450 26A1, a retinoic acid hydroxylase (PMID 18992717).
  forward direction; tissue HEK-293 cell; rate law Michaelis-Menten; recombinant; pH 7.4, 37 °C; Vmax 0.05833 ± 0.001667 mol s^-1 mol^-1, concentration(NADPH) 0.001 M, concentration(Retinoate) 0 to 5e-07 M, Km(Retinoate) 2.14e-08 ± 3.6e-09 M, concentration(unknown compound) 5e-09 M
Homo sapiens: unspecific monooxygenase (EC 1.14.14.1), CYP1A1 (P04798). Source: Identification of human cytochrome P450s involved in the formation of all-trans-retinoic acid principal metabolites (PMID 11093772).
  forward direction; tissue liver
Homo sapiens: unspecific monooxygenase (EC 1.14.14.1), CYP3A4 (P08684). Source: Identification of human cytochrome P450s involved in the formation of all-trans-retinoic acid principal metabolites (PMID 11093772).
  forward direction; tissue liver
Homo sapiens: unspecific monooxygenase (EC 1.14.14.1), CYP2C8 (P10632). Source: Identification of human cytochrome P450s involved in the formation of all-trans-retinoic acid principal metabolites (PMID 11093772).
  forward direction; tissue liver
Homo sapiens: unspecific monooxygenase (EC 1.14.14.1), CYP2C9 (P11712). Source: Identification of human cytochrome P450s involved in the formation of all-trans-retinoic acid principal metabolites (PMID 11093772).
  forward direction; tissue liver
Homo sapiens: unspecific monooxygenase (EC 1.14.14.1), CYP3A5 (P20815). Source: Identification of human cytochrome P450s involved in the formation of all-trans-retinoic acid principal metabolites (PMID 11093772).
  forward direction; tissue liver
Homo sapiens: unspecific monooxygenase (EC 1.14.14.1), CYP3A7 (P24462). Source: Identification of human cytochrome P450s involved in the formation of all-trans-retinoic acid principal metabolites (PMID 11093772).
  forward direction; tissue liver
Homo sapiens: unspecific monooxygenase (EC 1.14.14.1), CYP2C18 (P33260). Source: Identification of human cytochrome P450s involved in the formation of all-trans-retinoic acid principal metabolites (PMID 11093772).
  forward direction; tissue liver
Homo sapiens: unspecific monooxygenase (EC 1.14.14.1), CYP4A11 (Q02928). Source: Identification of human cytochrome P450s involved in the formation of all-trans-retinoic acid principal metabolites (PMID 11093772).
  forward direction; tissue liver
Mus musculus: unspecific monooxygenase (EC 1.14.14.1), Cyp2c39 (P56656). Source: Mouse liver CYP2C39 is a novel retinoic acid 4-hydroxylase. Its down-regulation offers a molecular basis for liver retinoid accumulation and fibrosis in aryl hydrocarbon receptor- mice (PMID 14623888).
  forward direction; tissue liver; recombinant; pH 7.4, 37 °C; concentration(Retinoate) 2.25e-08 to 7.2e-07 M, Km(Retinoate) 8.123e-07 M, Vmax 0.0007975 mol s^-1 mol^-1

Reaction: H+ + NADPH + O2 + Retinoate <-> H2O + NADP+ + 4-Hydroxyretinoic acid (SABIO-RK)
Pathways: Metabolic pathways; Retinol metabolism
KEGG Reaction: R08392
MetaNetX Reaction: MNXR146229